Curated chemical-gene interactions, Comparative Toxicogenomics Database
Organism: Oreochromis niloticus

Interactions in context:
- HSD11B2 protein results in increased chemical synthesis of the compound (PMID 22796344)

Compound: 11-ketotestosterone (MeSH C003600)
